Automatic matches of the figure's words to Homo sapiens gene names (unchecked): FAR1

Caption: Pathways between Gpa1 to Prp39 predicted by our method. Two pathways are inferred. Pathway 1 is the pheromone signaling pathway identified by both Tu et al.'s method and the information flow model. Pathway 2 is identified only by the information flow model. It regulates the recovery from the pheromone arrest.
Paper: An information-flow-based model with dissipation, saturation and direction for active pathway inference. Xianwen Ren, et al. BMC Syst Biol. 2010;4:72-72. PMC2890502, F4
Pathway figure: Pathways between Gpa1 to Prp39 predicted by our method
